# Mitochondrial Carrier (MC) Superfamily (Transporter Classification Database)

2.A.29 (32 families)
Kuan, J. and M.H. Saier, Jr. (1993). The mitochondrial carrier family of transport proteins: structural, functional, and evolutionary relationships. Crit. Rev. Biochem. Mol. Biol. 28: 209-233.
Palmieri, F. and C.L. Pierri. (2010). Mitochondrial metabolite transport. Essays Biochem 47: 37-52.
Palmieri, F., C.L. Pierri, A. De Grassi, A. Nunes-Nesi, and A.R. Fernie. (2011). Evolution, structure and function of mitochondrial carriers: a review with new insights. Plant J. 66: 161-181.
2.A.29 - The Mitochondrial Carrier (MC) Family
9.B.25 - The Mitochondrial Inner/Outer Membrane Fusion (MMF) Family